USP11: innate immunity interactions
Curated in InnateDB. Organism: Homo sapiens.

- KEAP1 interacts with USP11 (physical association). anti tag coimmunoprecipitation, epithelial cell, embryonic kidney cell line, PMID 19615732; affinity chromatography technology, PMID 19615732
- USP11 interacts with AMOT (physical association). anti tag coimmunoprecipitation, epithelial cell, embryonic kidney cell line, PMID 19615732; affinity chromatography technology, PMID 19615732
- USP11 interacts with TCEAL1 (physical association). anti tag coimmunoprecipitation, epithelial cell, embryonic kidney cell line, PMID 19615732; affinity chromatography technology, PMID 19615732; affinity chromatography technology, PMID 17353931
- USP11 interacts with TCEAL4 (physical association). anti tag coimmunoprecipitation, epithelial cell, embryonic kidney cell line, PMID 19615732; affinity chromatography technology, PMID 19615732
- USP11 interacts with USP15 (physical association). anti tag coimmunoprecipitation, epithelial cell, embryonic kidney cell line, PMID 19615732; affinity chromatography technology, PMID 19615732
- USP4 interacts with USP11 (physical association). anti tag coimmunoprecipitation, epithelial cell, embryonic kidney cell line, PMID 19615732; affinity chromatography technology, PMID 19615732; affinity chromatography technology, PMID 22706160
- USP7 interacts with USP11 (physical association). anti tag coimmunoprecipitation, epithelial cell, embryonic kidney cell line, PMID 19615732; anti bait coimmunoprecipitation, epithelial cell, embryonic kidney cell line, PMID 19615732; affinity chromatography technology, PMID 19615732; affinity chromatography technology, PMID 20601937; affinity chromatography technology, PMID 22411829
- WRNIP1 interacts with USP11 (physical association). anti tag coimmunoprecipitation, epithelial cell, embryonic kidney cell line, PMID 19615732; affinity chromatography technology, PMID 19615732